MPZL3
Organism: Homo sapiens
Protein name: Myelin protein zero-like protein 3

Ligands in cell-cell communication lists:
KIAA0319L (Dyslexia-associated protein KIAA0319-like protein): listed by Cellinker (via LIANA), NicheNet v2